Malonyl-CoA = Acetyl-CoA + CO2 ( Pyruvate metabolism )

Organism: Homo sapiens
Source: INOH (Pathway Commons 12) MI0031610

Steps:

Reaction 1: Lyase process
Inputs: Malonyl-CoA
Outputs: Acetyl-CoA + CO2
Reversible.
Compartment: cell
Enzyme or catalyst: MLYCD
Follows, from another pathway: Acetyl-CoA + Dihydro-lipoamide = CoA + 6-S-Acetyl-dihydro-lipoamide ( Pyruvate metabolism )

Participating genes (1): MLYCD